INSL3 (Homo sapiens): relations recorded in Comparative Toxicogenomics Database

INSL3 is affected by 17beta-estradiol [PMID 19428929]; 4,4'-sulfonyldiphenol [PMID 28482050]; Bisphenol A diglycidyl ether [PMID 28482050]; Bisphenol B [PMID 28482050]; aldehyde [PMID 25014914]; all-trans-retinoic acid [PMID 23724009]; atrazine [PMID 18585445, 23200735, 34600026]; benzo[a]pyrene [PMID 27901495]; bisphenol A [PMID 23284716, 28482050, 30557795]; butanal [PMID 26079696]; cadmium atom [PMID 35301059]; carmustine [PMID 15980968]; cetrorelix [PMID 18160741]; copper(II) sulfate [PMID 19549813]; desogestrel [PMID 18160741]; levonorgestrel [PMID 19074003]; ozone [PMID 35430440]; paracetamol [PMID 22230336]; pentanal [PMID 26079696]; propanal [PMID 26079696]; testosterone [PMID 19428929]; testosterone enanthate [PMID 18160741]; testosterone undecanoate [PMID 19074003]; valproic acid [PMID 29154799, 37505509].